1-phosphatidylinositol 4,5-bisphosphate phosphodiesterase delta-3 (PLCD3, UniProt Q8N3E9)

Organism: Homo sapiens
Cofactors: 3 Calcium
EC: 3.1.4.11

Function
Hydrolyzes the phosphatidylinositol 4,5-bisphosphate (PIP2) to generate 2 second messenger molecules diacylglycerol (DAG) and inositol 1,4,5-trisphosphate (IP3). DAG mediates the activation of protein kinase C (PKC), while IP3 releases Ca(2+) from intracellular stores. Essential for trophoblast and placental development. May participate in cytokinesis by hydrolyzing PIP2 at the cleavage furrow.

Reactions catalysed
Inositol 1,4,5-trisphosphate => 1,2-Diacylglycerol
Inositol 1,4,5-trisphosphate => PIP2(16:0/16:0)
Inositol 1,4,5-trisphosphate + Water => DG(14:0/14:1(9Z)/0:0) + PIP(18:1(15Z)/20:1(11Z))
Inositol 1,4,5-trisphosphate + Water => 1,2-diacylglycerol + 1-phosphatidyl-1D-myo-inositol 4,5-biphosphate